Reaction: Pyridoxamine phosphate + dTDP 1-ester with (6R)-5,6-dihydro-4-hydroxy-6-methyl-5-oxo-2H-pyran <-> Pyridoxal phosphate + dTDP-3-amino-2,3,6-trideoxy-D-threo-hexopyranos-4-ulose (SABIO-RK)